Pathway figure: Protein's “Part-Time Job” Reveals New Facet of Signaling Pathway
Paper: Protein's “Part-Time Job” Reveals New Facet of Signaling Pathway. Mason Inman. PLoS Biol. 2010 Nov;8(11):e1001001. PMC2990773, F1
Automatic matches of the figure's words to Homo sapiens gene names (unchecked): NOTCH2, NOTCH4, NOTCH1, NOTCH3
